Pathway figure: Structural and mechanistic insights into the divergence of pterin deaminase and sepiapterin deaminase
Paper: Structural and mechanistic insights into the divergence of pterin deaminase and sepiapterin deaminase. Nivetha Shanmuganathan, et al. Appl Microbiol Biotechnol. 2026 Apr 16;110(1). PMC13197243, F5

Caption: Proposed metabolic pathway of pterin deaminase and sepiapterin deaminase (SR- Sepiapterin reductase, AR – Aldose reductase, DHFR- dihydrofolate reductase)
